# Undecaprenyl-diphospho-N-acetylmuramoyl-(N-acetylglucosamine)-L-alanyl-D-glutamyl-meso-2,6-diaminopimeloyl-D-alanyl-D-alanine
KEGG compound C05898

[Properties]
Formula: C95H156N8O28P2
Exact mass: 1919.0504
Mol weight: 1920.24

[Reactions]
Undecaprenyl-diphospho-N-acetylmuramoyl-(N-acetylglucosamine)-L-alanyl-D-glutamyl-meso-2,6-diaminopimeloyl-D-alanyl-D-alanine + [GlcNAc-(1->4)-Mur2Ac(oyl-L-Ala-g-D-Glu-A2pm-D-Ala-D-Ala)]n-diphosphoundecaprenol <=> di-trans,poly-cis-Undecaprenyl diphosphate + [GlcNAc-(1->4)-Mur2Ac(oyl-L-Ala-g-D-Glu-A2pm-D-Ala-D-Ala)]n-diphosphoundecaprenol (R04519, EC 2.4.99.28)
Undecaprenyl-diphospho-N-acetylmuramoyl-L-alanyl-D-glutamyl-meso-2,6-diaminopimeloyl-D-alanyl-D-alanine + UDP-N-acetyl-alpha-D-glucosamine <=> Undecaprenyl-diphospho-N-acetylmuramoyl-(N-acetylglucosamine)-L-alanyl-D-glutamyl-meso-2,6-diaminopimeloyl-D-alanyl-D-alanine + UDP (R05032, EC 2.4.1.227)

[Pathways]
Peptidoglycan biosynthesis (map00550)
Metabolic pathways (map01100)

[Classification]
Lipids > PR  Prenol lipids > PR03 Polyprenols > PR0303 Bactoprenol diphosphates

[Comment]
Same as: G10555

[Cross-references]
PubChem: 8186
ChEBI: 28138
NIKKAJI: J2.760.508G
